MNXR166536: pseudobaptigenin synthase

Reaction: reduced [NADPH--hemoprotein reductase] + calycosin + O2 = oxidized [NADPH--hemoprotein reductase] + pseudobaptigenin + 2 H2O
Not balanced or not checked.
Compounds:
- reduced [NADPH--hemoprotein reductase] (MNXM1090405; rheaG:11964)
- calycosin (MNXM1815; chebi:77992), C16H11O5, charge -1, SMILES COC1=C(O)C=C(C2=COC3=C(C=CC([O-])=C3)C2=O)C=C1
- O2 (MNXM735438; chebi:15379), O2, charge 0, SMILES O=O
- oxidized [NADPH--hemoprotein reductase] (MNXM1090406; rheaG:11965)
- pseudobaptigenin (MNXM3346; chebi:78327), C16H9O5, charge -1, SMILES O=C1C(C2=CC3=C(C=C2)OCO3)=COC2=CC([O-])=CC=C12
- H2O (WATER; mnx:WATER), H2O, charge 0, SMILES [H]O[H]
EC numbers: 1.14.19.63 (pseudobaptigenin synthase)

The same reaction in each source database:
- Rhea 28238: calycosin + reduced [NADPH--hemoprotein reductase] + O2 = pseudobaptigenin + oxidized [NADPH--hemoprotein reductase] + 2 H2O + H(+)
